5,6-Dihydro-thymine + H2O = 3-Ureido-2-methyl-propanoic acid ( Pyrimidine Nucleotides and Nucleosides metabolism )
Source: INOH, through Pathway Commons. Organism: Homo sapiens.
The pairs below are inferred automatically from reactions and complexes. Any citations are for those, not for the pair itself. Where INOH names a whole class, such as kinases, every member is listed, tested or not.

Binary relations derived from the pathway's reactions:
3-ureidoisobutyric acid is consumed under control of DPYS.
5,6-dihydrothymine is consumed under control of DPYS [PMID 9718352].
3-ureidoisobutyric acid is used to produce 5,6-dihydrothymine.
5,6-dihydrothymine is used to produce 3-ureidoisobutyric acid.
DPYS controls production of 3-ureidoisobutyric acid, 5,6-dihydrothymine.

Genes (1): DPYS
Small molecules (2): 3-ureidoisobutyric acid; 5,6-dihydrothymine